Organism: Methanoregula boonei (strain DSM 21154 / JCM 14090 / 6A8)

Member: Diphthine synthase, gene dphB (Mboo_2068), UniProt A7IA21, EC 2.1.1.98
  2-[(3S)-amino-3-carboxypropyl]-L-histidyl-[translation elongation factor 2] + 3 S-adenosyl-L-methionine = diphthine-[translation elongation factor 2] + 3 S-adenosyl-L-homocysteine + 3 H(+) [RHEA:36415]
  Function: S-adenosyl-L-methionine-dependent methyltransferase that catalyzes the trimethylation of the amino group of the modified target histidine residue in translation elongation factor 2 (EF-2), to form an intermediate called diphthine. The three successive methylation reactions represent the second step of diphthamide biosynthesis.
  Evidence for the pathway: by sequence model

Pathway: peptidyl-diphthamide biosynthesis (protein modification) in Methanoregula boonei (strain DSM 21154 / JCM 14090 / 6A8).
